Reaction: rhazimal (MNXM1411080) + 2 H(+) (MNXM1) + NADPH (MNXM738702) = rhazimol (MNXM1411081) + NADP(+) (MNXM5)
Mass and charge balanced.
Compounds:
- rhazimal (MNXM1411080; chebi:230473), C21H22N2O3, charge 0, SMILES C/C=C1/CN2CC[C@@]34C5=CC=CC=C5N=C3[C@@H]2C[C@@H]1[C@@]4(C=O)C(=O)OC
- H(+) (MNXM1; mnx:PROTON), H, charge 1, SMILES [H+]
- NADPH (MNXM738702; chebi:57783), C21H26N7O17P3, charge -4, SMILES NC(=O)C1=CN([C@@H]2O[C@H](COP(=O)([O-])OP(=O)([O-])OC[C@H]3O[C@@H](N4C=NC5=C4N=CN=C5N)[C@H](OP(=O)([O-])[O-])[C@@H]3O)[C@@H](O)[C@H]2O)C=CC1
- rhazimol (MNXM1411081; chebi:230474), C21H25N2O3, charge 1, SMILES C/C=C1/C[NH+]2CC[C@@]34C5=CC=CC=C5N=C3[C@@H]2C[C@@H]1[C@@]4(CO)C(=O)OC
- NADP(+) (MNXM5; chebi:58349), C21H25N7O17P3, charge -3, SMILES NC(=O)C1=CC=C[N+]([C@@H]2O[C@H](COP(=O)([O-])OP(=O)([O-])OC[C@H]3O[C@@H](N4C=NC5=C4N=CN=C5N)[C@H](OP(=O)([O-])[O-])[C@@H]3O)[C@@H](O)[C@H]2O)=C1

The same reaction in each source database:
- Rhea: rhazimol + NADP(+) = rhazimal + NADPH + 2 H(+)

Names: rhazimal reductase
EC numbers: 1.1.1.440 (rhazimal reductase)
Source identifiers: Rhea 79615
MetaNetX MNXR203066
